Organism: Homo sapiens

Regulation collected from pathway and interaction resources:
1. CDK5RAP2 (CDK5 regulatory subunit-associated protein 2) activates [this gene product] [HINT, SIGNOR, Wang; PMID 26297806, 35709258]
2. ATM (Serine-protein kinase ATM) inhibits [this gene product] [SPIKE; PMID 19182792]
3. AR (Androgen receptor) regulates transcription of [this gene product] [HTRIdb; PMID 20610535]
4. FOXP3 (Forkhead box protein P3) regulates transcription of [this gene product] [HTRIdb; PMID 20554955]
5. hsa-miR-15a-5p targets the mRNA of [this gene product] [miRecords; PMID 18362358]
6. hsa-miR-16 targets the mRNA of [this gene product] [miRecords; PMID 18362358]
7. Binding partners, no direction known: ALOX5 [HINT, HuRI, InnateDB, IntAct; PMID 25910212, 25416956, 31515488, 32296183]; CCDC14 [HINT, HuRI, IntAct, Lit-BM-17, SPIKE; PMID 26297806, 17043677, 24613305, 26638075, 17145710]; CEP152 [HINT, Wang; PMID 26297806, 30858376, 33961781]; CEP57 [HINT, HuRI, IntAct, Wang; PMID 33961781, 35709258, 25416956, 27107012, 32296183]; DISC1 [HINT, IntAct, Lit-BM-17, SPIKE; PMID 12812986, 31413325, 17043677, 17145710]; DTNB [HuRI, IntAct; PMID 21516116, 25416956, 31515488]; HGS [HINT, HuRI, IntAct; PMID 26871637, 32296183]; KXD1 [HINT, HPRD; PMID 33961781, 16189514]; MBIP [HPRD, SPIKE; PMID 16189514, 17145710]; PIBF1 [HINT, IntAct; PMID 26297806, 35709258]; SMARCE1 [HuRI, IntAct; PMID 21516116, 25416956]; SNRNP70 [HINT, SPIKE; PMID 35709258, 17145710]; SPTAN1 [HINT, SPIKE; PMID 35709258, 17145710]; SPTBN1 [HINT, SPIKE; PMID 35709258, 17145710]; TBC1D15 [HuRI, IntAct; PMID 21516116, 25416956]; TXLNB [HINT, HuRI, IntAct; PMID 33961781, 25416956]; USHBP1 [HPRD, HuRI, SPIKE; PMID 16189514, 17145710]

Intercellular roles and location: intracellular

Target: CEP63
Identifier: Q96MT8
Protein name: Centrosomal protein of 63 kDa